Biosynthetic pathway of diterpenoid phytoalexins in rice
WRKY45-dependent priming of diterpenoid phytoalexin biosynthesis in rice and the role of cytokinin in triggering the reaction. Aya Akagi, et al. Plant Mol Biol. 2014;86(1-2):171-183. PMC4133022, F1
